Pathway figure: The PI3K/Akt pathway
Paper: Novel non-AR therapeutic targets in castrate resistant prostate cancer. Paul J. Toren, et al. Transl Androl Urol. 2013 Sep;2(3):265-277. PMC4708177, Figure 3

Caption: Schematic of the PI3K/Akt pathway. mTOR, mammalian target of rapamycin; PTEN, Phosphatase and tensin homolog; NFκβ, nuclear factor kappa beta; PI3K, phosphoinositol triphosphate kinase.
